Organism: Streptomyces peucetius subsp. caesius

Member: Aklavinone 12-hydroxylase DnrF, gene dnrF, UniProt P72495, EC 1.14.13.180
  aklavinone + NADPH + O2 + H(+) = epsilon-rhodomycinone + NADP(+) + H2O [RHEA:37835] PMID:7961477
  Cofactors: FAD
  Function: Involved in the biosynthesis of the anthracyclines carminomycin, rhodomycin, daunorubicin (daunomycin) and doxorubicin (adriamycin) which are aromatic polyketide antibiotics that exhibit high cytotoxicity and are widely applied in the chemotherapy of a variety of cancers. Catalyzes the incorporation of a hydroxyl group at position C-11 of aklavinone, resulting in epsilon-rhodomycinone.

Pathway: rhodomycin biosynthesis (antibiotic biosynthesis) in Streptomyces peucetius subsp. caesius.
